CXCR4-mediated signaling via G-alpha-i (inhibitory), inhibiting adenylate cyclase) following activation by CXCL12/SDF-1 (Human).
Organism: Homo sapiens
Type: Gene Ontology causal activity model

Activities in causal order:
1. chemokine activity, enabled by CXCL12 [direct assay: PMID 18308860, PMID 39093700]
   input: CXCR4 [PMID 39093700]
   occurs in: extracellular region [PMID 8752281]
   part of: CXCL12-activated CXCR4 signaling pathway (part of cell chemotaxis) [PMID 39093700]
   directly positively regulates (+) step 2 (CXCR4 C-X-C motif chemokine 12 receptor activity) [direct assay: PMID 18308860, PMID 39093700]

2. C-X-C motif chemokine 12 receptor activity, enabled by CXCR4 [direct assay: PMID 39093700]
   input: GNAI1 [PMID 39093700]
   occurs in: plasma membrane [PMID 21540189]
   part of: CXCL12-activated CXCR4 signaling pathway (part of adenylate cyclase-inhibiting G protein-coupled receptor signaling pathway (part of cell chemotaxis)) [PMID 39093700]
   directly positively regulates (+) step 3 (GNAI1 G protein activity) [direct assay: PMID 37963465]

3. G protein activity, enabled by GNAI1 [direct assay: PMID 33762731]
   occurs in: cytoplasmic side of plasma membrane [PMID 17635935]
   part of: adenylate cyclase-inhibiting G protein-coupled receptor signaling pathway [PMID 34239069]
   directly negatively regulates (-) step 4 (ADCY6 adenylate cyclase activity) [sequence similarity: GO_REF:0000024]

4. adenylate cyclase activity, enabled by ADCY6 [direct assay: PMID 17916776, PMID 23842570]
   output: 3',5'-cyclic AMP [PMID 17916776, PMID 23842570]
   part of: adenylate cyclase-inhibiting G protein-coupled receptor signaling pathway [GO_REF:0000024]

Gene products: ADCY6, CXCL12, CXCR4, GNAI1